retinol biosynthesis
Source: HumanCyc, through Pathway Commons. Organism: Homo sapiens.
Genes (18): BCO1, CES1, CES2, CES4A, CES5A, DHRS3, DHRS4, DHRS9, LIPC, LRAT, PNLIP, RBP1, RBP2, RBP5, RDH10, RDH11, RDH12, RDH8
Small molecules (7): 1,2-diacyl-sn-glycero-3-phosphocholine(1+); 2-acyl-sn-glycero-3-phosphocholine(1+); all-trans-retinal; all-trans-retinol; all-trans-retinyl ester; beta-carotene; fatty acid
Pathway Commons derived these pairs by rule from the database's reactions. Any PMIDs belong to those reactions, and may not test the pair.

Binary relations derived from the pathway's reactions:
- BCO1 catalyses a step that precedes the step catalysed by DHRS3, DHRS4 [PMID 9705317, 11245473, 12036956, 12226107, 12680773, 17951468 and 3 more]; DHRS9 [PMID 12618084, 17951468]; RDH10 [PMID 1503811, 10799297, 11401432, 12226107, 12372410, 12407145 and 3 more]; RDH11 [PMID 1503811, 9705317, 10799297, 11245473, 11401432, 12036956 and 10 more]; RDH12 [PMID 1503811, 10753906, 10799297, 11401432, 12226107, 12372410 and 7 more]; RDH8 [PMID 1503811, 10753906, 10799297, 11401432, 12226107, 12372410 and 6 more].
- CES1 catalyses a step that precedes the step catalysed by RBP1 [PMID 7199377, 9490062]; RBP2 [PMID 1542003, 9490062]; RBP5 [PMID 9490062].
- Each of CES2, CES4A, CES5A, DHRS4, LIPC catalyses a step that precedes the step catalysed by RBP1 [PMID 7199377]; RBP2 [PMID 1542003]; RBP5.
- DHRS3 catalyses a step that precedes the step catalysed by RBP1 [PMID 7199377, 9705317]; RBP2 [PMID 1542003, 9705317]; RBP5 [PMID 9705317].
- DHRS9 catalyses a step that precedes the step catalysed by RBP1 [PMID 7199377, 12618084]; RBP2 [PMID 1542003, 12618084]; RBP5 [PMID 12618084].
- LRAT catalyses a step that precedes the step catalysed by CES1 [PMID 9490062, 9920938]; CES2, CES4A, CES5A [PMID 9920938].
- PNLIP catalyses a step that precedes the step catalysed by RBP1 [PMID 7199377, 10769148]; RBP2 [PMID 1542003, 10769148]; RBP5 [PMID 10769148].
- RDH10 catalyses a step that precedes the step catalysed by RBP1 [PMID 7199377, 12407145]; RBP2 [PMID 1542003, 12407145]; RBP5 [PMID 12407145].
- RDH11 catalyses a step that precedes the step catalysed by RBP1 [PMID 7199377, 12036956]; RBP2 [PMID 1542003, 12036956]; RBP5 [PMID 12036956].
- RDH12 catalyses a step that precedes the step catalysed by RBP1 [PMID 7199377, 12226107]; RBP2 [PMID 1542003, 12226107]; RBP5 [PMID 12226107].
- RDH8 catalyses a step that precedes the step catalysed by RBP1 [PMID 7199377, 10753906]; RBP2 [PMID 1542003, 10753906]; RBP5 [PMID 10753906].
- 1,2-diacyl-sn-glycero-3-phosphocholine(1+) is consumed under control of LRAT [PMID 1503811, 9920938, 14596594, 15474300].
- all-trans-retinol is consumed under control of RBP1 [PMID 7199377]; RBP2 [PMID 1542003]; RBP5.
- beta-carotene is consumed under control of BCO1 [PMID 1503811, 10799297, 11401432, 17951468, 18295589].
- all-trans-retinal is consumed under control of DHRS3, DHRS4 [PMID 9705317, 11245473, 12036956, 12226107, 12680773, 18039331 and 1 more]; DHRS9 [PMID 12618084]; RDH10 [PMID 12407145]; RDH11 [PMID 9705317, 11245473, 12036956, 12226107, 12680773, 18039331 and 4 more]; RDH12 [PMID 10753906, 12226107, 15258582, 15322982, 15865448, 16269441 and 1 more]; RDH8 [PMID 10753906, 15865448].
- all-trans-retinyl ester is consumed under control of CES1 [PMID 9490062]; CES2, CES4A, CES5A.
- 1,2-diacyl-sn-glycero-3-phosphocholine(1+) is used to produce 2-acyl-sn-glycero-3-phosphocholine(1+), all-trans-retinyl ester.
- beta-carotene is used to produce all-trans-retinal [PMID 18295589].
- all-trans-retinal is used to produce all-trans-retinol [PMID 9705317, 10753906, 11245473, 12036956, 12226107, 12680773 and 3 more].
- all-trans-retinyl ester is used to produce all-trans-retinol, fatty acid.
- BCO1 controls production of all-trans-retinal [PMID 17951468, 18295589].
- CES1 controls production of all-trans-retinol, fatty acid [PMID 9490062].
- Each of CES2, CES4A, CES5A controls production of all-trans-retinol, fatty acid.
- Each of DHRS3, DHRS4 controls production of all-trans-retinol [PMID 9705317, 11245473, 12036956, 12226107, 12680773, 18039331 and 1 more].
- DHRS9 controls production of all-trans-retinol [PMID 12618084].
- LIPC controls production of all-trans-retinol; fatty acid [PMID 1301939, 8485124, 15284087].
- LRAT controls production of 2-acyl-sn-glycero-3-phosphocholine(1+), all-trans-retinyl ester [PMID 9920938].
- PNLIP controls production of all-trans-retinol [PMID 8017323, 10769148]; fatty acid [PMID 10769148].
- RDH10 controls production of all-trans-retinol [PMID 12407145].
- RDH11 controls production of all-trans-retinol [PMID 1503811, 9705317, 11245473, 12036956, 12226107, 12372410 and 9 more].
- RDH12 controls production of all-trans-retinol [PMID 1503811, 10753906, 12226107, 12372410, 12435598, 15258582 and 3 more].
- RDH8 controls production of all-trans-retinol [PMID 1503811, 10753906, 12226107, 12372410, 12435598, 15258582 and 2 more].